4-hydroxybenzoyl-CoA reductase
Rhea reaction RHEA:29603

Enzyme classification: EC 1.1.7.1, 4-hydroxybenzoyl-CoA reductase
Equation: oxidized 2[4Fe-4S]-[ferredoxin] + benzoyl-CoA + H2O = 4-hydroxybenzoyl-CoA + reduced 2[4Fe-4S]-[ferredoxin] + 2 H(+)
Participants:
- oxidized 2[4Fe-4S]-[ferredoxin]: GENERIC:10004; reactive part [4Fe-4S](2+) cluster (CHEBI:33722, position 1); reactive part [4Fe-4S](2+) cluster (CHEBI:33722, position 2)
- benzoyl-CoA [benzoyl-CoA(4−)]: CHEBI:57369; formula C28H36N7O17P3S, charge -4; SMILES CC(C)(COP(=O)([O-])OP(=O)([O-])OC[C@H]1O[C@@H](n2cnc3c(N)ncnc32)[C@H](O)[C@@H]1OP(=O)([O-])[O-])[C@@H](O)C(=O)NCCC(=O)NCCSC(=O)c1ccccc1
- H2O [water]: CHEBI:15377; formula H2O, charge 0; SMILES O
- 4-hydroxybenzoyl-CoA [4-hydroxybenzoyl-CoA(4−)]: CHEBI:57356; formula C28H36N7O18P3S, charge -4; SMILES CC(C)(COP(=O)([O-])OP(=O)([O-])OC[C@H]1O[C@@H](n2cnc3c(N)ncnc32)[C@H](O)[C@@H]1OP(=O)([O-])[O-])[C@@H](O)C(=O)NCCC(=O)NCCSC(=O)c1ccc(O)cc1
- reduced 2[4Fe-4S]-[ferredoxin]: GENERIC:10002; reactive part [4Fe-4S](1+) cluster (CHEBI:33723, position 1); reactive part [4Fe-4S](1+) cluster (CHEBI:33723, position 2)
- 2 x H(+) [hydron]: CHEBI:15378; formula H, charge 1; SMILES [H+]
Reaction SMILES (left to right): [SH]12[Fe]3[SH]4[Fe]1[SH]1[Fe+]2[SH]3[Fe+]41.[SH]12[Fe]3[SH]4[Fe]1[SH]1[Fe+]2[SH]3[Fe+]41.CC(C)(COP(=O)([O-])OP(=O)([O-])OC[C@H]1O[C@@H](N2C=NC3=C2N=CN=C3N)[C@H](O)[C@@H]1OP(=O)([O-])[O-])[C@@H](O)C(=O)NCCC(=O)NCCSC(=O)C1=CC=CC=C1.[H]O[H]>>CC(C)(COP(=O)([O-])OP(=O)([O-])OC[C@H]1O[C@@H](N2C=NC3=C2N=CN=C3N)[C@H](O)[C@@H]1OP(=O)([O-])[O-])[C@@H](O)C(=O)NCCC(=O)NCCSC(=O)C1=CC=C(O)C=C1.[SH]12[Fe]3[SH]4[Fe]1[SH]1[Fe]2[SH]3[Fe+]41.[SH]12[Fe]3[SH]4[Fe]1[SH]1[Fe]2[SH]3[Fe+]41.[H+].[H+]
Status: approved, chemically balanced.
Gene Ontology function: GO:0018525 4-hydroxybenzoyl-CoA reductase activity
Cross-references: MetaCyc OHBENZCOARED-RXN; KEGG R05316

Enzymes curated in Swiss-Prot (3 proteins, 1 organisms):
- Thauera aromatica: hcrC, 4-hydroxybenzoyl-CoA reductase subunit gamma (O33818; experimental; PMID:9490068); hcrA, 4-hydroxybenzoyl-CoA reductase subunit alpha (O33819; experimental; PMID:9490068); hcrB, 4-hydroxybenzoyl-CoA reductase subunit beta (O33820; experimental; PMID:9490068)

Literature: PMID:15576037, PMID:9683649, PMID:9490068, PMID:11602591, PMID:7547899, PMID:2753161, PMID:9057820
